MNXR176384: tRNA (m22G26)dimethyltransferase

Reaction: S-adenosyl-L-homocysteine + H(+) + tRNA-Containing-N2-dimethylguanine-26 = an N2-methylguanine26 in tRNA + S-adenosyl-L-methionine
Mass and charge balanced.
Compounds:
- S-adenosyl-L-homocysteine (MNXM1102167; chebi:57856), C14H20N6O5S, charge 0, SMILES NC1=NC=NC2=C1N=CN2[C@@H]1O[C@H](CSCC[C@H]([NH3+])C(=O)[O-])[C@@H](O)[C@H]1O
- H(+) (MNXM1; mnx:PROTON), H, charge 1, SMILES [H+]
- tRNA-Containing-N2-dimethylguanine-26 (MNXM728039; seedM:cpd28563), C12H15N5O11P2*2, charge -2, SMILES [*]OP(=O)([O-])OC[C@H]1O[C@@H](N2C=NC3=C2N=C(N(C)C)NC3=O)[C@H](O)[C@@H]1OP(=O)([O-])O[*]
- an N2-methylguanine26 in tRNA (MNXM13181; metacycM:tRNA-Containing-N2-Methylguanine-26), C11H13N5O11P2*2, charge -2, SMILES [*]OP(=O)([O-])OC[C@H]1O[C@@H](N2C=NC3=C2N=C(NC)NC3=O)[C@H](O)[C@@H]1OP(=O)([O-])O[*]
- S-adenosyl-L-methionine (MNXM1363767; chebi:59789), C15H23N6O5S, charge 1, SMILES C[S+](CC[C@H]([NH3+])C(=O)[O-])C[C@H]1O[C@@H](N2C=NC3=C2N=CN=C3N)[C@H](O)[C@@H]1O
EC numbers: 2.1.1.216 (tRNA (guanine(26)-N(2))-dimethyltransferase)

The same reaction in each source database:
- ModelSEED rxn22834 (tRNA (m22G26)dimethyltransferase; RXN-12376.c; S-adenosyl-L-methionine:tRNA (guanine26-N2)-dimethyltransferase; TRM1; Trm1p; tRNA (guanine26-N2)-dimethyltransferase): S-Adenosyl-L-methionine + tRNA-Containing-N2-Methylguanine-26 = S-Adenosyl-homocysteine + H+ + tRNA-Containing-N2-dimethylguanine-26
